# MC3R-OPRM1 complex

Organism: Homo sapiens
Source: CORUM
Cell line: COS-7 cells
Purification: enzyme linked immunosorbent assay
Reference: PMID 20054210

Subunits (2):
- MC3R (melanocortin 3 receptor): Melanocortin receptor 3
- OPRM1 (opioid receptor mu 1): Mu-type opioid receptor

Functions: melanocortin receptor activity; G protein-coupled receptor signaling pathway; G protein-coupled opioid receptor signaling pathway
